Nicotinamide phosphoribosyltransferase (gene NAMPT, UniProt P43490, HMDBP08864, locus 7q22.3); also called NAmPRTase, Nampt, Pre-B cell-enhancing factor, Pre-B-cell colony-enhancing factor 1, Visfatin

Organism: Homo sapiens
EC: 2.4.2.12
Location: Cytoplasm
General function: Involved in nicotinate phosphoribosyltransferase activity
Specific function: Catalyzes the condensation of nicotinamide with 5-phosphoribosyl-1-pyrophosphate to yield nicotinamide mononucleotide, an intermediate in the biosynthesis of NAD. It is the rate limiting component in the mammalian NAD biosynthesis pathway (By similarity).
Domains: NAPRTase (PF04095)

Reactions
reaction R01271 (experimental data)

Associated metabolites
NAD; Niacinamide; Nicotinamide ribotide; Pyrophosphate; Phosphoribosyl pyrophosphate; Phosphate

Pathways
NAD(+) biosynthesis; Nicotinate and nicotinamide metabolism (map00760); Nicotinate and nicotinamide metabolism (map00760)

Gene Ontology
Biological process: positive regulation of transcription from RNA polymerase II promoter; positive regulation of cell proliferation; signal transduction; NAD biosynthetic process; cell-cell signaling; water-soluble vitamin metabolic process; NAD metabolic process; nicotinamide metabolic process; positive regulation of nitric-oxide synthase biosynthetic process
Cellular component: cytosol
Component: cytoplasm; intracellular part; cell part
Function: nicotinate phosphoribosyltransferase activity; transferase activity, transferring pentosyl groups; catalytic activity; transferase activity; transferase activity, transferring glycosyl groups
Molecular function: nicotinate phosphoribosyltransferase activity; nicotinamide phosphoribosyltransferase activity; nicotinate-nucleotide diphosphorylase (carboxylating) activity; cytokine activity
Process: metabolic process; nad biosynthetic process; coenzyme biosynthetic process; cellular metabolic process; nicotinamide nucleotide biosynthetic process; pyridine nucleotide biosynthetic process; cofactor metabolic process; coenzyme metabolic process

References
PMID 14702039, PMID 15489334, PMID 15592455, PMID 18691976, PMID 18083107, PMID 16959974, PMID 12690205, PMID 12853948, PMID 8289818, PMID 16783377